A drug

Properties
Formula: C26H34F3N7O4S
Exact mass: 597.2345
Mol weight: 597.66

Efficacy
CFTR modulator

Targets
CFTR (ABCC7)

Pathways of the targets
ABC transporters (hsa02010)

Name of this drug: Elexacaftor (USAN)
KEGG drug D11507

Classification
Target-based classification of drugs > Transporters > ABC transporters > ABCC subfamily > CFTR (ABCC7)

Comment
Treatment of cystic fibrosis
Product (mixture): D11700<US>

Cross-references
CAS: 2216712-66-0
PubChem: 384585483
PDB-CCD: WJX[PDBj]
